References for The Gap Junction-forming Connexin (Connexin) Family (TC 1.A.24) (part 1 of 2)
============================================================

Aasen, T., S. Johnstone, L. Vidal-Brime, K.S. Lynn, and M. Koval. (2018). Connexins: Synthesis, Post-Translational Modifications, and Trafficking in Health and Disease. Int J Mol Sci 19:.
Abou-Mrad, Z., S.O. Alomari, S. Bsat, C.K. Moussalem, K. Alok, M.N. El Houshiemy, A.O. Alomari, G.B. Minassian, and I.A. Omeis. (2020). Role of connexins in spinal cord injury: An update. Clin Neurol Neurosurg 197: 106102.
Acuña, R.A., M. Varas-Godoy, V.M. Berthoud, I.E. Alfaro, and M.A. Retamal. (2020). Connexin-46 Contained in Extracellular Vesicles Enhance Malignancy Features in Breast Cancer Cells. Biomolecules 10:.
Alstrom JS., Hansen DB., Nielsen MS. and MacAulay N. (2015). Isoform-specific phosphorylation-dependent regulation of connexin hemichannels. J Neurophysiol. 114(5):3014-22.
Asencio, C., L. Véliz, E. Flores-Faúndez, L. Azócar, C.E. Echeverría, V. Torres-Estay, V. Orellana, C. Ramírez-Santelices, P. Sotomayor, J. Cancino, B. Kerr, A. Fernandez-Olivares, M.A. Retamal, J.C. Sáez, and A.S. Godoy. (2024). Lack of canonical activities of connexins in highly aggressive human prostate cancer cells. Biol Res 57: 97.
Asgari, T., M. Naji, P. Mansouri, H. Mahmoudi, M. Zabihi, L. Youssefian, M. Mahdavi, Z.S. Naraghi, S. Zeinali, H. Vahidnezhad, and J. Uitto. (2020). Keratitis-ichthyosis-deafness syndrome: Phenotypic heterogeneity and treatment perspective of patients with p.Asp50Asn GJB2 mutation. Dermatol Ther 33: e14493.
Astigiano, C., A. Benzi, M.E. Laugieri, F. Piacente, L. Sturla, L. Guida, S. Bruzzone, and A. De Flora. (2022). Paracrine ADP Ribosyl Cyclase-Mediated Regulation of Biological Processes. Cells 11:.
Attwood, M.M., A. Krishnan, V. Pivotti, S. Yazdi, M.S. Almén, and H.B. Schiöth. (2016). Topology based identification and comprehensive classification of four-transmembrane helix containing proteins (4TMs) in the human genome. BMC Genomics 17: 268.
Ayad, W.A., D. Locke, I.V. Koreen, and A.L. Harris. (2006). Heteromeric, but not homomeric, connexin channels are selectively permeable to inositol phosphates. J. Biol. Chem. 281: 16727-16739.
Banerjee, D., S. Das, S.A. Molina, D. Madgwick, M.R. Katz, S. Jena, L.K. Bossmann, D. Pal, and D.J. Takemoto. (2011). Investigation of the reciprocal relationship between the expression of two gap junction connexin proteins, connexin46 and connexin43. J. Biol. Chem. 286: 24519-24533.
Bargiotas, P., H. Monyer, and M. Schwaninger. (2009). Hemichannels in cerebral ischemia. Curr Mol Med 9: 186-194.
Baum, R., V.D. Nguyen, M. Maalouf, D. Shimura, M. Waghalter, S. Srapyan, Q. Jin, L. Kuzmanovich, A.T. Gaffney, B.R. Bell, S. Xiao, J.A. Palatinus, A.G. Kléber, E.E. Grintsevich, T. Hong, and R.M. Shaw. (2025). A truncated isoform of Connexin43 caps actin to organize forward delivery of full-length Connexin43. J. Cell Biol. 224:.
Bayraktar, E., D. Lopez-Pigozzi, and M. Bortolozzi. (2024). Calcium Regulation of Connexin Hemichannels. Int J Mol Sci 25:.
Bevans, C.G., M. Kordel, S.K. Rhee, and A.L. Harris. (1998). Isoform composition of connexin channels determines selectivity among second messengers and uncharged molecules. J. Biol. Chem. 273: 2808-2816.
Beyer, E.C. and V.M. Berthoud. (2017). Gap junction structure: unraveled, but not fully revealed. F1000Res 6: 568.
Beyer, E.C., D.L. Paul, and D.A. Goodenough. (1987). Connexin43: a protein from rat heart homologous to a gap junction protein from liver. J. Cell Biol. 105: 2621-2629.
Bosco, D., J.A. Haefliger, and P. Meda. (2011). Connexins: key mediators of endocrine function. Physiol. Rev. 91: 1393-1445.
Brennan MJ., Karcz J., Vaughn NR., Woolwine-Cunningham Y., DePriest AD., Escalona Y., Perez-Acle T. and Skerrett IM. (2015). Tryptophan Scanning Reveals Dense Packing of Connexin Transmembrane Domains in Gap Junction Channels Composed of Connexin32. J Biol Chem. 290(28):17074-84.
Brotherton, D.H., C.G. Savva, T.J. Ragan, N. Dale, and A.D. Cameron. (2022). Conformational changes and CO-induced channel gating in connexin26. Structure. [Epub: Ahead of Print]
Brunal, A.A., K.C. Clark, M. Ma, I.G. Woods, and Y.A. Pan. (2020). Effects of Constitutive and Acute Connexin 36 Deficiency on Brain-Wide Susceptibility to PTZ-Induced Neuron.al Hyperactivity. Front Mol Neurosci 13: 587978.
Cai, X., C. Gao, M. Cao, B. Su, X. Liu, B. Wang, and C. Li. (2022). Genome-wide characterization of gap junction (connexins and pannexins) genes in turbot (Scophthalmus maximus L.): evolution and immune response following Vibrio anguillarum infection. Gene 809: 146032.
Cascella, R., C. Strafella, S. Gambardella, G. Longo, P. Borgiani, F. Sangiuolo, G. Novelli, and E. Giardina. (2016). Two molecular assays for the rapid and inexpensive detection of GJB2 and GJB6 mutations. Electrophoresis 37: 860-864.
Ceroni, F., D. Aguilera-Garcia, N. Chassaing, D.A. Bax, F. Blanco-Kelly, P. Ramos, M. Tarilonte, C. Villaverde, L.R.J. da Silva, M.J. Ballesta-Martínez, M.J. Sanchez-Soler, R.J. Holt, L. Cooper-Charles, J. Bruty, Y. Wallis, D. McMullan, J. Hoffman, D. Bunyan, A. Stewart, H. Stewart, K. Lachlan, , A. Fryer, V. McKay, J. Roume, P. Dureau, A. Saggar, M. Griffiths, P. Calvas, C. Ayuso, M. Corton, and N.K. Ragge. (2019). New GJA8 variants and phenotypes highlight its critical role in a broad spectrum of eye anomalies. Hum Genet 138: 1027-1042.
Cheng, A., D. Schweissinger, F. Dawood, N. Kumar, and M. Yeager. (2019). Projection structure of full length connexin 43 by electron cryo-crystallography. Cell Commun Adhes 10: 187-191.
Cheng, C., J. Gao, X. Sun, and R.T. Mathias. (2021). Eph-ephrin Signaling Affects Eye Lens Fiber Cell Intracellular Voltage and Membrane Conductance. Front Physiol 12: 772276.
Cheng, J., G. Jiang, R. Tarzemany, H. Larjava, and L. Häkkinen. (2018). Regulation of connexin 43 expression in human gingival fibroblasts. Exp Cell Res 371: 238-249.
Coelho, J.P.L., M. Stahl, N. Bloemeke, K. Meighen-Berger, C.P. Alvira, Z.R. Zhang, S.A. Sieber, and M.J. Feige. (2019). A network of chaperones prevents and detects failures in membrane protein lipid bilayer integration. Nat Commun 10: 672.
Da, Y., W. Wang, Z. Liu, H. Chen, L. Di, L. Previch, and Z. Chen. (2016). Aberrant trafficking of a Leu89Pro connexin32 mutant associated with X-linked dominant Charcot-Marie-Tooth disease. Neurol Res 38: 897-902.
Decrock, E., M. De Bock, N. Wang, G. Bultynck, C. Giaume, C.C. Naus, C.R. Green, and L. Leybaert. (2015). Connexin and pannexin signaling pathways, an architectural blueprint for CNS physiology and pathology? Cell Mol Life Sci 72: 2823-2851.
Derosa, A.M., C.H. Xia, X. Gong, and T.W. White. (2007). The cataract-inducing S50P mutation in Cx50 dominantly alters the channel gating of wild-type lens connexins. J. Cell. Sci. 120:4107-4116.
Domenech-Bendaña, A., N. Salazar, A. Locascio, A. Ponce-Mora, L. Gimeno-Mallench, and E. Bejarano. (2025). Targeting Connexins Biology as Therapeutic Strategies Against Retinal Diseases. Adv Exp Med Biol 1468: 485-489.
Donati, V., C. Di Pietro, L. Persano, E. Rampazzo, M. Panarelli, C. Cambria, A. Selimi, L. Manfreda, A.G. de Oliveira do Rêgo, G. La Sala, C. Sprega, A. Calistri, C.D. Ciubotaru, G. Yang, F. Zonta, F. Antonucci, D. Marazziti, and F. Mammano. (2025). Connexin hemichannel blockade by abEC1.1 disrupts glioblastoma progression, suppresses invasiveness, and reduces hyperexcitability in preclinical models. Cell Commun Signal 23: 391.
Dudas, B., X. Decleves, S. Cisternino, D. Perahia, and M.A. Miteva. (2022). ABCG2/BCRP transport mechanism revealed through kinetically excited targeted molecular dynamics simulations. Comput Struct Biotechnol J 20: 4195-4205.
Ehrlich, A., F. Molica, A. Hautefort, and B.R. Kwak. (2021). Lymphatic Connexins and Pannexins in Health and Disease. Int J Mol Sci 22:.
Ek Vitorín, J.F., T.K. Pontifex, and J.M. Burt. (2016). Determinants of Cx43 Channel Gating and Permeation: The Amino Terminus. Biophys. J. 110: 127-140.
Elmakhzen, B., P. Rollier, C. Saillard, B. Godey, C. Le Marechal, P. Gueguen, I. Fajardy, S. Odent, and L. Pasquier. (2025). A new syndromic case of hearing loss and ectodermal anomalies associated with a recurrent missense variation in GJB6 gene. Mol Genet Genomic Med 13: e2474.
Escalera-Balsera, A., P. Robles-Bolivar, A.M. Parra-Perez, S. Murillo-Cuesta, H.C. Chua, L. Rodríguez-de la Rosa, J. Contreras, E. Domarecka, J.C. Amor-Dorado, A. Soto-Varela, I. Varela-Nieto, A.J. Szczepek, A. Gallego-Martinez, and J.A. Lopez-Escamez. (2025). A rare haplotype of the GJD3 gene segregating in familial Meniere''s disease interferes with connexin assembly. Genome Med 17: 4.
Espinoza, H. and X.F. Figueroa. (2023). Opening of Cx43-formed hemichannels mediates the Ca signaling associated with endothelial cell migration. Biol Direct 18: 52.
Falleni, A., S. Moscato, G. Fulvio, E. Polizzi, M. Bernardeschi, F. Bianchi, V. Donati, M. Cabiati, C. Ippolito, S. Del Ry, C. Baldini, and L. Mattii. (2022). Connexin Expression in Human Minor Salivary Glands: An Immunohistochemical Microscopy Study. Molecules 27:.
Fernandez-Flores, A., A. Varela-Vazquez, M.D. Mayan, and E. Fonseca. (2020). Expression of connexin 43 by atypical fibroxanthoma. J Cutan Pathol. [Epub: Ahead of Print]
Gabriel, L.A., R. Sachdeva, A. Marcotty, E.J. Rockwood, and E.I. Traboulsi. (2011). Oculodentodigital dysplasia: new ocular findings and a novel connexin 43 mutation. Arch Ophthalmol 129: 781-784.
Gadok, A.K., C. Zhao, A.I. Meriwether, S. Ferrati, T.G. Rowley, J. Zoldan, H.D.C. Smyth, and J.C. Stachowiak. (2018). The Display of Single-Domain Antibodies on the Surfaces of Connectosomes Enables Gap Junction-Mediated Drug Delivery to Specific Cell Populations. Biochemistry 57: 81-90.
Gadok, A.K., D.J. Busch, S. Ferrati, B. Li, H.D. Smyth, and J.C. Stachowiak. (2016). Connectosomes for Direct Molecular Delivery to the Cellular Cytoplasm. J. Am. Chem. Soc. 138: 12833-12840.
Gaete, P.S., D. Kumar, C.I. Fernandez, J.M. Valdez Capuccino, A. Bhatt, W. Jiang, Y.C. Lin, Y. Liu, A.L. Harris, Y.L. Luo, and J.E. Contreras. (2024). Large-pore connexin hemichannels function like molecule transporters independent of ion conduction. Proc. Natl. Acad. Sci. USA 121: e2403903121.
Gao, Y., C. Chen, R. Liu, Z. Zhang, X. Zhao, and H. Ma. (2025). Research progress of connexin 43 mediated gap junction communication regulating bone metabolism in glucocorticoid-induced osteonecrosis of the femoral head. Exp Cell Res 449: 114598.
Genc, A., B. Uzunkaya, G.I. Yengin, D. Tecimel, A.B. Dalan, and O.F. Bayrak. (2025). Connexin 43 inhibitors reduce cell viability in glioblastoma and astrocyte co-culture systems. Mol Biol Rep 52: 803.
Giepmans, B.N. (2006). Role of connexin43-interacting proteins at gap junctions. Adv Cardiol 42: 41-56.
Goldberg, G.S., A.P. Moreno, and P.D. Lampe. (2002). Gap junctions between cells expressing connexon 43 or 32 show inverse permselectivity to adenosine and ATP. J. Biol. Chem. 277: 36725-36730.
Gómez, G.I., T.F. Alvear, D.A. Roa, A. Farias-Pasten, S.A. Vergara, L.A. Mellado, C.J. Martinez-Araya, J. Prieto-Villalobos, C. García-Rodríguez, N. Sánchez, J.C. Sáez, F.C. Ortíz, and J.A. Orellana. (2024). Cx43 hemichannels and panx1 channels contribute to ethanol-induced astrocyte dysfunction and damage. Biol Res 57: 15.
Grek, C.L., J.M. Rhett, J.S. Bruce, G.S. Ghatnekar, and E.S. Yeh. (2016). Connexin 43, breast cancer tumor suppressor: Missed connections? Cancer Lett 374: 117-126.
Gudaitis, L., M. Snipas, T. Kraujalis, L. Kraujaliene, and V.K. Verselis. (2025). The N-terminal domain and voltage dependence of connexin-36 gap junction channels. Arch Biochem Biophys 772: 110556.
Haefliger, J.A., P. Meda, and F. Alonso. (2022). Endothelial Connexins in Developmental and Pathological Angiogenesis. Cold Spring Harb Perspect Med 12:.
Han, Y., H. Wang, H. Chen, T. Tan, Y. Wang, H. Yang, Y. Ding, and S. Wang. (2023). CX43 down-regulation promotes cell aggressiveness and 5-fluorouracil-resistance by attenuating cell stiffness in colorectal carcinoma. Cancer Biol Ther 24: 2221879.
Hervé, J.C., M. Derangeon, D. Sarrouilhe, B.N. Giepmans, and N. Bourmeyster. (2012). Gap junctional channels are parts of multiprotein complexes. Biochim. Biophys. Acta. 1818: 1844-1865.
Hervé, J.C., P. Phelan, R. Bruzzone, and T.W. White. (2005). Connexins, innexins and pannexins: bridging the communication gap. Biochim. Biophys. Acta. 1719: 3-5.
Hong, H.M., J.J. Yang, C.C. Su, J.Y. Chang, T.C. Li, and S.Y. Li. (2010). A novel mutation in the connexin 29 gene may contribute to nonsyndromic hearing loss. Hum Genet 127: 191-199.
Hua, V.B., A.B. Chang, J.H. Tchieu, P.A. Nielsen, and M.H. Saier, Jr. (2003). Sequence and phylogenetic analysis of 4 TMS junctional proteins: Connexins, innexins, claudins and occludins. J. Mem. Biol. 194: 59-76.
Huang, C., X.B. Yu, Y.Z. Zhou, and W.Q. Bao. (2024). Identification and validation of ion channels-related mRNA prognostic signature for glioblastomas. Medicine (Baltimore) 103: e40736.
Hyland, V. and M.K. Iovine. (2025). Ccn2a acts downstream of cx43 to influence joint formation during zebrafish fin regeneration. Biol Open 14:.
Iossa, S., E. Marciano, and A. Franzé. (2011). GJB2 Gene Mutations in Syndromic Skin Diseases with Sensorineural Hearing Loss. Curr Genomics 12: 475-785.
Iovine, M.K., A.M. Gumpert, M.M. Falk, and T.C. Mendelson. (2008). Cx23, a connexin with only four extracellular-loop cysteines, forms functional gap junction channels and hemichannels. FEBS Lett. 582: 165-170.
Jara O., Acuna R., Garcia IE., Maripillan J., Figueroa V., Saez JC., Araya-Secchi R., Lagos CF., Perez-Acle T., Berthoud VM., Beyer EC. and Martinez AD. (2012). Critical role of the first transmembrane domain of Cx26 in regulating oligomerization and function. Mol Biol Cell. 23(17):3299-311.
Jara, O., J. Maripillán, F. Momboisse, A.M. Cárdenas, I.E. García, and A.D. Martínez. (2024). Differential Regulation of Hemichannels and Gap Junction Channels by RhoA GTPase and Actin Cytoskeleton: A Comparative Analysis of Cx43 and Cx26. Int J Mol Sci 25:.
Ji, T., D. Li, Y. Wu, J. Xiao, H. Ji, X. Wu, J. Wang, and Y. Jiang. (2023). Identification of GJC2 gene mutations in Chinese patients with Pelizaeus-Merzbacher-like disease. Minerva Pediatr (Torino) 75: 32-38.
Jia, Y., B. Guo, W. Zhang, F. Wang, Y. Zhang, Q. Zhang, and E. Li. (2023). Pan-cancer analysis of the prognostic and immunological role of GJB2: a potential target for survival and immunotherapy. Front Oncol 13: 1110207.
Jiang, H., Y. Zhang, Z.Z. Wang, and N.H. Chen. (2023). Connexin 43: An Interface Connecting Neuroinflammation to Depression. Molecules 28:.
Jones, J.C. and T.M. Bodenstine. (2022). Connexins and Glucose Metabolism in Cancer. Int J Mol Sci 23:.
Kang, J., N. Kang, D. Lovatt, A. Torres, Z. Zhao, J. Lin, and M. Nedergaard. (2008). Connexin 43 hemichannels are permeable to ATP. J. Neurosci. 28: 4702-4711.
Kar, R., N. Batra, M.A. Riquelme, and J.X. Jiang. (2012). Biological role of connexin intercellular channels and hemichannels. Arch Biochem Biophys 524: 2-15.
Katoch, P., S. Mitra, A. Ray, L. Kelsey, B.J. Roberts, J.K. Wahl, 3rd, K.R. Johnson, and P.P. Mehta. (2015). The carboxyl tail of connexin32 regulates gap junction assembly in human prostate and pancreatic cancer cells. J. Biol. Chem. 290: 4647-4662.
Khan, A.K., M. Jagielnicki, B.C. Bennett, M.D. Purdy, and M. Yeager. (2021). Cryo-EM structure of an open conformation of a gap junction hemichannel in lipid bilayer nanodiscs. Structure. [Epub: Ahead of Print]
Kim, D.Y., Y. Kam, S.K. Koo, and C.O. Joe. (1998). Gating connexin 43 channels reconstituted in lipid vesicles by mitogen-activated protein kinase phosphorylation. J. Biol. Chem. 274: 5581-5587.
Kim, I.S., P. Ganesan, and D.K. Choi. (2016). Cx43 Mediates Resistance against MPP⁺-Induced Apoptosis in SH-SY5Y Neuroblastoma Cells via Modulating the Mitochondrial Apoptosis Pathway. Int J Mol Sci 17:.
Kopanic, J.L., B. Schlingmann, M. Koval, A.F. Lau, P.L. Sorgen, and V.F. Su. (2015). Degradation of gap junction connexins is regulated by the interaction with Cx43-interacting protein of 75 kDa (CIP75). Biochem. J. 466: 571-585.
Kovacs, J.A., K.A. Baker, G.A. Altenberg, R. Abagyan, and M. Yeager. (2007). Molecular modeling and mutagenesis of gap junction channels. Prog Biophys Mol Biol 94: 15-28.
Kraujaliene, L., T. Kraujalis, M. Snipas, and V.K. Verselis. (2024). An Ala/Glu difference in E1 of Cx26 and Cx30 contributes to their differential anionic permeabilities. J Gen Physiol 156:.
Kronengold, J., M. Srinivas, and V.K. Verselis. (2012). The N-terminal half of the connexin protein contains the core elements of the pore and voltage gates. J. Membr. Biol. 245: 453-463.
Kuo, D.S., J.T. Sokol, P.J. Minogue, V.M. Berthoud, A.M. Slavotinek, E.C. Beyer, and D.B. Gould. (2017). Characterization of a variant of gap junction protein α8 identified in a family with hereditary cataract. PLoS One 12: e0183438.
Kwakowsky, A., B. Chawdhary, A. de Souza, E. Meyer, A.H. Kaye, C.R. Green, S.S. Stylli, and H. Danesh-Meyer. (2023). Tonabersat Significantly Reduces Disease Progression in an Experimental Mouse Model of Multiple Sclerosis. Int J Mol Sci 24:.
Kwek, M.S.Y., M. Thangaveloo, L.E. Madden, A.R.J. Phillips, and D.L. Becker. (2023). Targeting Cx43 to Reduce the Severity of Pressure Ulcer Progression. Cells 12:.
Kyle JW., Berthoud VM., Kurutz J., Minogue PJ., Greenspan M., Hanck DA. and Beyer EC. (2009). The N terminus of connexin37 contains an alpha-helix that is required for channel function. J Biol Chem. 284(30):20418-27.
Lavriha, P., Y. Han, X. Ding, D. Schuster, C. Qi, A. Vaithia, P. Picotti, and V.M. Korkhov. (2024). Mechanism of connexin channel inhibition by mefloquine and 2-aminoethoxydiphenyl borate. PLoS One 19: e0315510.
Lee, H.J., H. Jeong, J. Hyun, B. Ryu, K. Park, H.H. Lim, J. Yoo, and J.S. Woo. (2020). Cryo-EM structure of human Cx31.3/GJC3 connexin hemichannel. Sci Adv 6: eaba4996.
Lee, H.J., H.J. Cha, H. Jeong, S.N. Lee, C.W. Lee, M. Kim, J. Yoo, and J.S. Woo. (2023). Conformational changes in the human Cx43/GJA1 gap junction channel visualized using cryo-EM. Nat Commun 14: 931.
Lee, S.N., H.J. Cho, H. Jeong, B. Ryu, H.J. Lee, M. Kim, J. Yoo, J.S. Woo, and H.H. Lee. (2023). Cryo-EM structures of human Cx36/GJD2 neuronal gap junction channel. Nat Commun 14: 1347.
Lehrer, S. and P.H. Rheinstein. (2023). Insulin Docking Within the Open Hemichannel of Connexin 43 May Reduce Risk of Amyotrophic Lateral Sclerosis. In Vivo 37: 539-547.
Leithe, E. and E. Rivedal. (2007). Ubiquitination of gap junction proteins. J. Membr. Biol. 217: 43-51.
León-Fuentes, I.M., M.G. Salgado-Gil, M.S. Novoa, and M.A. Retamal. (2023). Connexins in Cancer, the Possible Role of Connexin46 as a Cancer Stem Cell-Determining Protein. Biomolecules 13:.
Leshinsky-Silver, E., Z. Berman, C. Vinkler, M. Yannov-Sharav, and D. Lev. (2005). A novel missense mutation in the Connexin 26 gene associated with autosomal recessive sensorineural deafness. Hear Res 202: 258-261.
Leybaert, L., M.A. De Smet, A. Lissoni, R. Allewaert, H.L. Roderick, G. Bultynck, M. Delmar, K.R. Sipido, and K. Witschas. (2023). Connexin hemichannels as candidate targets for cardioprotective and anti-arrhythmic treatments. J Clin Invest 133:.
Li, Q., C. Cui, R. Liao, X. Yin, D. Wang, Y. Cheng, B. Huang, L. Wang, M. Yan, J. Zhou, J. Zhao, W. Tang, Y. Wang, X. Wang, J. Lv, J. Li, H. Li, and Y. Shu. (2023). The pathogenesis of common Gjb2 mutations associated with human hereditary deafness in mice. Cell Mol Life Sci 80: 148.
Li, Q., Y.Q. Wang, and Y.X. Chu. (2020). The role of connexins and pannexins in orofacial pain. Life Sci 258: 118198.
Li, Y., F.M. Acosta, and J.X. Jiang. (2023). Gap Junctions or Hemichannel-Dependent and Independent Roles of Connexins in Fibrosis, Epithelial-Mesenchymal Transitions, and Wound Healing. Biomolecules 13:.
Liang, W.G., C.C. Su, J.H. Nian, A.S. Chiang, S.Y. Li, and J.J. Yang. (2011). Human connexin30.2/31.3 (GJC3) does not form functional gap junction channels but causes enhanced ATP release in HeLa cells. Cell Biochem Biophys 61: 189-197.
Lillo, M.A., M. Muñoz, P. Rhana, K. Gaul-Muller, J. Quan, N. Shirokova, L.H. Xie, L.F. Santana, D. Fraidenraich, and J.E. Contreras. (2023). Remodeled connexin 43 hemichannels alter cardiac excitability and promote arrhythmias. J Gen Physiol 155:.
Lin, J., A. Abraham, S.A. George, A. Greer-Short, G.A. Blair, A. Moreno, B.R. Alber, M.W. Kay, and S. Poelzing. (2022). Ephaptic Coupling Is a Mechanism of Conduction Reserve During Reduced Gap Junction Coupling. Front Physiol 13: 848019.
Lissoni, A., N. Wang, T. Nezlobinskii, M. De Smet, A.V. Panfilov, N. Vandersickel, L. Leybaert, and K. Witschas. (2020). Gap19, a Cx43 Hemichannel Inhibitor, Acts as a Gating Modifier That Decreases Main State Opening While Increasing Substate Gating. Int J Mol Sci 21:.